Organism: Homo sapiens
Source: CollecTRI2
Regulator class: candidate transcription cofactor
Content: signed links from curated resources and from text mining of abstracts (ExTRI2); counts in brackets are statements of an increase or a decrease

Activated targets (1):
- PPARA (peroxisome proliferator activated receptor alpha): ExTRI2; PMID 37805161

Regulator: UBN2 (ubinuclein 2)
